EC 1.14.19.47: acyl-lipid (9-3)-desaturase

Other names: acyl-lipid 6-desaturase; acyl-lipid Delta(6)-desaturase; Delta(6)-desaturase
Class: Oxidoreductases (EC 1.-.-.-) > Acting on paired donors, with incorporation or reduction of molecular oxygen. The oxygen incorporated need not be derived from O2 (EC 1.14.-.-) > With oxidation of a pair of donors resulting in the reduction of molecular oxygen to two molecules of water (EC 1.14.19.-)
Reaction catalysed:
- (9Z,12Z,15Z)-octadecatrienoyl-containing glycerolipid + 2 Fe(II)-[cytochrome b5] + O2 + 2 H(+) = (6Z,9Z,12Z,15Z)-octadecatetraenoyl-containing glycerolipid + 2 Fe(III)-[cytochrome b5] + 2 H2O
- a (9Z,12Z)-octadecadienoyl-containing glycerolipid + 2 Fe(II)-[cytochrome b5] + O2 + 2 H(+) = (6Z,9Z,12Z)-octadecatrienoyl-containing glycerolipid + 2 Fe(III)-[cytochrome b5] + 2 H2O
Rhea reactions: a (9Z,12Z)-octadecadienoyl-containing glycerolipid + 2 Fe(II)-[cytochrome b5] + O2 + 2 H(+) = (6Z,9Z,12Z)-octadecatrienoyl-containing glycerolipid + 2 Fe(III)-[cytochrome b5] + 2 H2O (RHEA:46284); (9Z,12Z,15Z)-octadecatrienoyl-containing glycerolipid + 2 Fe(II)-[cytochrome b5] + O2 + 2 H(+) = (6Z,9Z,12Z,15Z)-octadecatetraenoyl-containing glycerolipid + 2 Fe(III)-[cytochrome b5] + 2 H2O (RHEA:46288)
Comments:
- The enzyme, characterized from the moss Physcomitrella patens and the plant Borago officinalis (borage), introduces a cis double bond at carbon 6 of several acyl-lipids that contain an existing Delta(9) cis double bond.
- The enzyme contains a cytochrome b5 domain that acts as the electron donor for the active site of the desaturase.
Pathways recorded on its proteins:
- Lipid metabolism; polyunsaturated fatty acid biosynthesis (4)

Swiss-Prot proteins (4 in 3 organisms):
- Borago officinalis (Bourrache) (Borage): O04353
- Ceratodon purpureus (Fire moss) (Dicranum purpureum): Q9LEN0, Q9LEM9
- Physcomitrium patens (Spreading-leaved earth moss) (Physcomitrella patens): DES6 (Q9ZNW2)
